trans-aconitic acid biosynthetic gene cluster from Bacillus thuringiensis serovar chinensis CT-43 (MIBiG BGC0001809)

Organism: Bacillus thuringiensis serovar chinensis CT-43 (NCBI taxon 541229)
Biosynthetic class: other
Locus: NC_017203.1, positions 220988-223084
Annotation: completeness unknown, quality questionable.

Compounds
trans-aconitic acid: C6H6O6, 174.0164 Da; SMILES C(/C(=C\C(=O)O)/C(=O)O)C(=O)O; database ids pubchem:444212

Genes, in cluster order
CT43_RS29745 (WP_000701098.1; 357 aa, + strand): PrpF domain-containing protein
CT43_RS29750 (WP_000369347.1; 303 aa, + strand): DMT family transporter. predicted role: transport

References: PMID 28087696